MNXR197580: R07948

Reaction: 2 2,3,6-Trihydroxypyridine (MNXM1364774) + 2 O2 (MNXM735438) = Blue pigment (MNXM1372590) + 2 H2O2 (MNXM732620)
Mass and charge balanced.
Compounds:
- 2,3,6-Trihydroxypyridine (MNXM1364774; seedM:cpd02185), C5H5NO3, charge 0, SMILES O=C1CC=C(O)C(=O)N1
- O2 (MNXM735438; chebi:15379), O2, charge 0, SMILES O=O
- Blue pigment (MNXM1372590; seedM:cpd14873), C10H6N2O6, charge 0, SMILES O=C1C/C(=C2/CC(=O)C(=O)NC2=O)C(=O)NC1=O
- H2O2 (MNXM732620; chebi:16240), H2O2, charge 0, SMILES [H]OO[H]

The same reaction in each source database:
- ModelSEED rxn12015 (R07948): 2 O2 + 2 2,3,6-Trihydroxypyridine = 2 H2O2 + 2 H+ + Blue pigment
